CDP-abequose (cpd01233) in ModelSEED biochemistry

formula C15H23N3O14P2, charge -2, mass 531.0; SMILES C[C@H]1O[C@H](OP(=O)([O-])OP(=O)([O-])OC[C@H]2O[C@@H](n3ccc(N)nc3=O)[C@H](O)[C@@H]2O)[C@H](O)C[C@H]1O; InChIKey JHEDABDMLBOYRG-YGBYUOMUSA-L

Synonyms: CDP-3,6-deoxy-D-xylo-hexose; CDP-3,6-dideoxy-D-galactose; CDP-3,6-dideoxy-alpha-D-xylo-hexose; CDP-3-deoxy-D-fucose; CDP-alpha-D-abequose; CDP-alpha-abequose; cytidine 5'-[3-(3,6-dideoxy-alpha-D-xylo-hexopyranosyl) diphosphate]

KEGG C01788; MetaCyc CDP-ABEQUOSE; ChEBI 70784; BiGG cdpabeq

Formed in:
- NADPH + H+ + CDP-4-dehydro-3,6-dideoxy-D-glucose <=> NADP + CDP-abequose (rxn13999, EC 1.1.1.-, 1.1.1.341)
- NADH + H+ + CDP-4-dehydro-3,6-dideoxy-D-glucose <=> NAD + CDP-abequose (rxn30463)
- H+ + CDP => CDP-abequose + D-Mannosyl-L-rhamnosyl-D-galactose-1-diphospholipid (rxn41381, EC 2.4.1.60)
Consumed in:
- CDP-abequose + D-Mannosyl-L-rhamnosyl-D-galactose-1-diphospholipid <=> H+ + CDP + D-Abequosyl-D-mannosyl-rhamnosyl-D-galactose-1-diphospholipid (rxn06733, EC 2.4.1.60)
- CDP-abequose + D-Mannosyl-L-rhamnosyl-D-galactose-1-diphospholipid <=> H+ + CDP + D-abequosyl-D-mannosyl-L-rhamnosyl-D-galactose-1-diphospholipid (rxn19022, EC 2.4.1.60)
- CDP-abequose + Undecaprenyl diphosphate galactose-rhamnose-mannose <=> H+ + CDP + Undecaprenyl diphosphate galactose-rhamnose-mannose-abequose (rxn30535)
- CDP-abequose + alpha-L-2OAcRha-(1->2)-alpha-D-Man-(1->2)-alpha-D-Man-(1->3)-alpha-D-Gal-di-trans,octa-cis-undecaprenyl diphosphate <=> H+ + CDP + alpha-D-Abe-(1->3)-alpha-L-Rha2OAc-(1->2)-alpha-D-Man-(1->2)-alpha-D-Man-(1->3)-alpha-D-Gal-di-trans,octa-cis-undecaprenyl diphosphate (rxn56211)